YNCQ0024C (SGD:S000007335)
Organism: Saccharomyces cerevisiae S288C
Type: Gene Ontology causal activity model

Annotated activities:
- YNCQ0024C acts in mitochondrial translational elongation [mutant phenotype: PMID 375006]
- YNCQ0024C has triplet codon-amino acid adaptor activity [direct assay: PMID 375006]
Other statements:
- YNCQ0024C (located in mitochondrion) [direct assay: PMID 375006]